EC 4.2.1.84: nitrile hydratase (BRENDA) (part 9 of 13)
Reaction: an aliphatic amide = A nitrile + H2O

Variants (continued):
- alphaT109S (site-directed mutagenesis, the mutant shows similar characteristics compared to the wild-type enzyme); Pseudonocardia thermophila [Miyanaga 2004]
- alphaV5L (site-directed mutagenesis, exchange in the H-NHase does not influence the catalytic activity or the Co2+ content); Rhodococcus rhodochrous [Zhou 2010]
- alphaY114T (site-directed mutagenesis, the mutant shows a very low cobalt content and catalytic activity compared to the wild-type enzyme, and oxidative modifications of aCys111 and aCys113 residues are not observed); Pseudonocardia thermophila [Miyanaga 2004]
- betaE56Q (site-directed mutagenesis); Pseudomonas putida [Brodkin 2011]
- betaH71F (site-directed mutagenesis); Pseudomonas putida [Brodkin 2011]
- betaH71L (site-directed mutagenesis); Pseudomonas putida [Brodkin 2011]
- betaH71N (site-directed mutagenesis); Pseudomonas putida [Brodkin 2011]
- betaW47E (site-directed mutagenesis); Rhodococcus ruber [Chen 2012]
- betaY215F (site-directed mutagenesis); Pseudomonas putida [Brodkin 2011]
- betaY68F (site-directed mutagenesis, the mutant shows an elevated Km value and a significantly decreased kcat value compared to the wild-type enzyme); Pseudonocardia thermophila [Miyanaga 2004]
- F37H (wild-type enzyme catalyzes the conversion of (S)-mandelamide with an enantiomeric excess of 52.6%, the beta-subunit mutant enzyme catalyzes the reaction with an enantiomeric excess of 96.8%); Rhodococcus rhodochrous [Cheng 2018a]
- F37H/F51L (wild-type enzyme catalyzes the conversion of (S)-mandelamide with an enantiomeric excess of 52.6%, the beta-subunit mutant enzyme catalyzes the reaction with an enantiomeric excess of 94.6%); Rhodococcus rhodochrous [Cheng 2018a]
- F37H/L48A (wild-type enzyme catalyzes the conversion of (S)-mandelamide with an enantiomeric excess of 52.6%, the beta-subunit mutant enzyme catalyzes the reaction with an enantiomeric excess of 95.1%); Rhodococcus rhodochrous [Cheng 2018a]
- F37Y (wild-type enzyme catalyzes the conversion of (S)-mandelamide with an enantiomeric excess of 52.6%, the beta-subunit mutant enzyme catalyzes the reaction with an enantiomeric excess of 88.7%); Rhodococcus rhodochrous [Cheng 2018a]
- F51Q (wild-type enzyme catalyzes the conversion of (S)-mandelamide with an enantiomeric excess of 52.6%, the beta-subunit mutant enzyme catalyzes the reaction with an enantiomeric excess of 60.2%); Rhodococcus rhodochrous [Cheng 2018a]
- H80A (mutant of alpha-subunit, activity (kcat = 220/s) accounts for about 20% of the wild-type activity (kcat = 1100/s) while the Km value is slightly reduced (187 mM)); Comamonas testosteroni [Martinez 2015]
- H80A/H81A (mutant of alpha-subunit, activity (kcat = 132/s) accounts for 12% of the wild-type activity (kcat = 1100/s) while the Km value is nearly unchanged at 205 mM. Hydrogen-bonding interactions crucial for the catalytic function of the alphaCys104-SOH ligand are disrupted. Disruption of these hydrogen bonding interactions likely alters the nucleophilicity of the sulfenic acid oxygen and the Lewis acidity of the active site Fe(III) ion); Comamonas testosteroni [Martinez 2015]
- H80W/H81W (mutant of alpha-subunit, disruption of these hydrogen bonding interactions likely alters the nucleophilicity of the sulfenic acid oxygen and the Lewis acidity of the active site Fe(III) ion); Comamonas testosteroni [Martinez 2015]
- H81A (mutant of alpha-subunit, activity (kcat = 77/s) accounts for 4% of the wild-type activity (kcat = 1100/s) while the Km value is slightly reduced (179 mM)); Comamonas testosteroni [Martinez 2015]
- L48H (mutation of residue located at the substrate access tunnel of subunit NthB, specific activities towards 3-cyanopyridine, 2-cyanopyridine and cyanopyrazine are 2.4fold, 2.8fold and 3.1fold higher tha that of wild-type. Introduced H48 can form a long-lasting hydrogen bond with E166 of sub unit NthA, which contributes to the expansion of the entrance of substrate access tunnel); Caldalkalibacillus thermarum [Cheng 2021]
- L48Q (wild-type enzyme catalyzes the conversion of (S)-mandelamide with an enantiomeric excess of 52.6%, the beta-subunit mutant enzyme catalyzes the reaction with an enantiomeric excess of 59.7%); Rhodococcus rhodochrous [Cheng 2018a]
- M150C (beta-subunit mutant enzyme, 32% increase in half-life at 50°C, the kcat/Km value is 1.1fold higher than the kcat/Km value of the wild-type enzyme); Pseudomonas putida [Xia 2018]
- M46R (mutation in subunit beta, mutant exhibits an expanded substrate scope, especially toward bulky nitrile substrates. The amino acid residue located at the entrance of the substrate access tunnel is a key factor in enzyme catalytic performance); Pseudonocardia thermophila [Ma 2022]
- M46R/A129R (mutations in subunit beta, double mutant exhibits lower activity than the two single mutants); Pseudonocardia thermophila [Ma 2022]
- Q90E (alpha subunit); Rhodococcus sp. [Takarada 2006]
- Q90N (alpha subunit); Rhodococcus sp. [Takarada 2006]
- R157A (mutant of alpha-subunit, activity (kcat = 10/s) accounts for less than 1% of the wild-type activity (kcat = 1100/s) while the Km value is nearly unchanged at 205 mM); Comamonas testosteroni [Martinez 2015]
- R157A (mutant of alpha-subunit, disruption of these hydrogen bonding interactions likely alters the nucleophilicity of the sulfenic acid oxygen and the Lewis acidity of the active site Fe(III) ion); Comamonas testosteroni [Martinez 2015]
- R56K (beta subunit); Rhodococcus sp. [Takarada 2006]
- S113A (the mutation partially affects catalytic activity and does not change the pH profiles of the kinetic parameters, the electronic state of the Fe center is altered); Rhodococcus erythropolis [Yamanaka 2010]
- S122A (alpha subunit, site-directed mutagenesis of the recombinant NHase with modified start codon); Nocardia sp. [Yu 2006]
- S122C (alpha subunit, site-directed mutagenesis of the recombinant NHase with modified start codon); Nocardia sp. [Yu 2006]
- S122D (alpha subunit, site-directed mutagenesis of the recombinant NHase with modified start codon); Nocardia sp. [Yu 2006]
- S189E (beta-subunit mutant enzyme, 107% increase in half-life at 50°C, the kcat/Km value is 2.2fold higher than the kcat/Km value of the wild-type enzyme); Pseudomonas putida [Xia 2018]
- T109S (similar characteristics to the wild-type enzyme); Pseudonocardia thermophila [Miyanaga 2004]
- T173Y (beta-subunit mutant enzyme, 7% increase in half-life at 50°C, the kcat/Km value is 1.5fold higher than the kcat/Km value of the wild-type enzyme); Pseudomonas putida [Xia 2018]
- up (the putative activator (17K) gene next to the beta-subunit gene is proven to be important for the functional expression of recombinant NHaseK in Escherichia coli); Klebsiella oxytoca [Guo 2015]
- W47E (beta subunit, site-directed mutagenesis of the recombinant NHase with modified start codon); Nocardia sp. [Yu 2006]
- W72Y (with adiponitrile as substrate the wild-type enzyme forms only adipamide after a 4 h reaction. Y68T and W72Y mutations cause a significant shift in product formation and form primarily 5-cyanovaleramide. The use of the wild-type enzyme leads to malonamide formation with 97.3% malononitrile conversion. Variants Y68T and W72Y show a drastic change in regiospecificity by producing mainly the omega-cyanocarboxamide, cyanoacetamide, at a relatively low malononitrile conversion. The wild-type enzyme prefers terephthalonitrile to catalyze mainly into terephthalamide (84.3%) with a conversion up to 99.2 %. Variants Y68T and W72Y show a change in regiospecificity by producing mainly the 4-cyanobenzamide. The wild-type enzyme forms 100% phthalamide from phthalodinitrile. The mutant enzymes Y68T and W72Y result in a higher 2-cyanobenzamide formation than their parent enzyme); Rhodococcus rhodochrous [Cheng 2018b]
- Y114T (very low cobalt content and catalytic activity compared to the wild-type enzyme); Pseudonocardia thermophila [Miyanaga 2004]
- Y68T (with adiponitrile as substrate the wild-type enzyme forms only adipamide after a 4 h reaction. Y68T and W72Y mutations cause a significant shift in product formation and form primarily 5-cyanovaleramide. The use of the wild-type enzyme leads to malonamide formation with 97.3% malononitrile conversion. Variants Y68T and W72Y show a drastic change in regiospecificity by producing mainly the omega-cyanocarboxamide, cyanoacetamide, at a relatively low malononitrile conversion. The wild-type enzyme prefers terephthalonitrile to catalyze mainly into terephthalamide (84.3%) with a conversion up to 99.2%. Variants Y68T and W72Y show a change in regiospecificity by producing mainly the 4-cyanobenzamide. The wild-type enzyme forms 100% phthalamide from phthalodinitrile. The mutant enzymes Y68T and W72Y result in a higher 2-cyanobenzamide formation than their parent enzyme); Rhodococcus rhodochrous [Cheng 2018b]
- Y68T/W72Y (the mutant enzyme displays a totally different regioselectivity towards dinitriles than its parent enzyme. The use of the wild-type enzyme leads to malonamide formation with 97.3% malononitrile conversion. Mutant enzyme Y68T/W72Y produces 97.1% omega-cyanocarboxamide. The wild-type enzyme forms only adipamide after a 4 h reaction. Mutant enzyme Y68T/W72Y produces 100% 5-cyanovaleramide. The wild-type enzyme prefers terephthalonitrile to catalyze mainly into terephthalamide (84.3%) with a conversion up to 99.2 %. Mutant enzyme Y68T/W72Y produces 98.2% 4-cyanobenzamide from terephthalonitrile. The wild-type enzyme forms 100% phthalamide from phthalodinitrile. Mutant enzyme Y68T/W72Y produces 100% 2-cyanobenzamide from phthalodinitrile); Rhodococcus rhodochrous [Cheng 2018b]
- Y72F (the mutant exhibits no activity); Rhodococcus erythropolis [Yamanaka 2010]

Subunits:
- NhhG forms a complex with the alpha-subunit of H-NHase. NhhAG is very similar to the mediator of L-NHase, NhlAE, which is a heterotrimer complex consisting of the cobaltcontaining alpha-subunit of L-NHase and NhlE. Formation of large-sized complexes during self-subunit swapping in H-NHase. Self-subunit swapping mechanisms, detailed overview; Rhodococcus rhodochrous [Zhou 2010]
- enzyme is comprised of a alpha-subunit with cobalt-binding site and a beta subunit, deduced from sequence; Rhodococcus pyridinivorans [Kohyama 2006]
- formation of an heterodimer is indispensable for stabilizing the structure of the two subunits, alpha and beta; Rhodococcus sp. [Nakasako 1999]
- peptide mapping, overview; Aplysina cavernicola [Lipowicz 2013]
- sequence similarity and size of subunits is unusual for NHases; Rhodococcus sp. [Okamoto 2007]
- structure analysis and salt-bridge interactions involving main chain atoms in region A1 of 1V29, overview; Bacillus sp. (in: Bacteria) [Liu 2008]
- structure analysis, overview; Pseudonocardia thermophila [Liu 2008]
- x * 23000, alpha + x * 23000, beta; Rhodococcus sp. [Murakami 2000]
- x * 23000, alpha-subunit, + x * 24000, beta-subunit, calculated; Comamonas testosteroni [Petrillo 2005]
- x * 24000 + x * 27000, SDS-disc gel electrophoresis; Arthrobacter sp. [Asano 1982, Duran 1992]
- x * 25000 + x * 28000, SDS-PAGE; Corynebacterium pseudodiphtheriticum [Li 1992]
- x * 26000 + x * 27500, SDS-PAGE; Brevibacterium sp. [Moreau 1993]
- x * 26000, alpha + x * 32000, beta, SDS-PAGE, strain 7; Rhodococcus sp. [Kaakeh 1991, Duran 1992]
- x * 26000, alpha, + x * 27500, beta, SDS-PAGE; Brevibacterium sp. [Nagasawa 1986]
- x * 26000, alpha, + x * 29000, beta, SDS-PAGE; Rhodococcus rhodochrous [Nagasawa 1991]
- x * 27000, alpha, + x * 27500, beta, SDS-PAGE; Brevibacterium sp. [Duran 1992]
- x * 28500, alpha + x * 29000, beta, SDS-PAGE, N774 strain; Rhodococcus sp. [Duran 1992, Endo 1989]
- x * 29000, alpha, + x * 26000, beta, SDS-PAGE; Rhodococcus rhodochrous [Nagasawa 1988, Duran 1992]
- dimer; Rhodococcus sp., Pseudomonas putida [Yamada 1996, Kobayashi 1998]
- dimer (1 * 22000 (alpha-subunit) + 1 * 24000 (beta-subunit), SDS-PAGE); Klebsiella oxytoca [Guo 2015]
- dimer (1 * 22982, alpha + 1* 24108, beta, amino acid sequence); Pseudomonas putida [Payne 1997, Wu 1997]
- dimer (1 * 23000 + 1 * 26000, SDS-PAGE); Rhodococcus sp. [Hjort 1990]
- dimer (2 * 26900, SDS-PAGE); Corynebacterium sp. [Tani 1989]
- dimer (2 * 27700); Albifimbria verrucaria [Yamada 1996]
- dimer (gel filtration); Pseudomonas putida [Payne 1997]
- heterodimer (1 * 23000, about, alpha-subunit + 1 x 23000, about, beta-subunit, Co-type NHases are bacterial heterodimers, consisting of nonhomologous alpha- and beta-subunits); Pseudomonas putida [Brodkin 2011]
- heterodimer (1 * 24000 + 1 * 23000, SDS-PAGE); Rhodococcus equi [Rzeznicka 2010]
- heterodimer (1 * 25040 + 1 * 30600, estimated from SDS-PAGE); Rhodococcus rhodochrous [Prasad 2009]
- heterodimer (alphabeta); Rhodococcus erythropolis [Song 2007a]
- heterodimer (alphabeta, 1 * 22975 + 1 * 23493, MALDI-TOF MS); Rhodococcus sp. [Song 2007b]
- heterodimer (alphabeta, nitrile hydratase alpha (NthA), and beta (NthB) subunits); Pseudomonas sp. [Duca 2014]
- heterodimer (x * 26000 + x * 72000, SDS-PAGE); Aplysina cavernicola [Lipowicz 2013]
- heterotetramer; Comamonas testosteroni [Martinez 2015]
- heterotetramer (alphabeta)2; Pseudonocardia thermophila [Miyanaga 2001]
- heterotrimer (alpha,beta2, 1 * 55746 + 2 * 63001, 32% amino acid sequence identity of subunits, MALDI-TOF MS and HPLC); Rhodococcus sp. [Okamoto 2007]
- heterotrimer (comparisons of the steady state kinetic parameters of the single subunit variant to the heterotrimeric protein show that the additional subunits impart substrate specificity and catalytic efficiency. The alpha-subunit is the minimal sequence needed for nitrile hydration providing a simplified scaffold to study the mechanism and posttranslational modification of this important class of catalysts); Streptomyces rimosus [Nelp 2014]
- homodimer (2 * 55000, SDS-PAGE); Monosiga brevicollis [Martinez 2017]
- homotetramer (4 * 27000, SDS-PAGE); Agrobacterium tumefaciens [Kobayashi 1995]
- monomer (the two usually separated NHase subunits fused in one protein of the choanoflagellate Monosiga brevicollis); Monosiga brevicollis [Foerstner 2008]
- oligomer (alpha10beta10, 10 * 22800 (alpha) + 10 * 26300 (beta), calculated from sequence); Rhodococcus rhodochrous [Lan 2017]
- tetramer; Brevibacterium sp., Rhodococcus rhodochrous, Pseudomonas chlororaphis [Sugiura 1987, Nelson 1991, Duran 1992]
- tetramer (2 * 22800, alpha + 2 * 22700, beta, SDS-PAGE); Comamonas testosteroni [Stevens 2003]
- tetramer (2 * 22982, alpha + 2 * 24108, beta, amino acid sequence, gel filtration); Pseudomonas putida [Payne 1997]
- tetramer (2 * 25400, alpha-subunit, + 2 * 26700, beta-subunit, calculated); Bacillus smithii [Hourai 2005]
- tetramer (2 * 26000, alpha and 2 * 29000, beta, SDS-PAGE); Rhodococcus rhodochrous [Wieser 1998]
- tetramer (2 * 27000, alpha-subunit, + 2 * 29000, beta-subunit, alpha2beta2 structure, SDS-PAGE, 2 * 22953, alpha-subunit, + 2 * 23486, beta-subunit, alpha2beta2 structure, sequence calculation); Rhodococcus erythropolis [Choi 2008]
- tetramer (4 * 25000, SDS-PAGE); Pseudomonas chlororaphis [Sugiura 1987, Nagasawa 1987b]
- tetramer (4 * 95000); Brevibacterium sp. [Kopf 1996]
- tetramer (a2b2 heterotetramer); Bacillus sp. (in: Bacteria) [Pereira 1998]
- tetramer (alpha2beta2, 2 * 22800 (alpha) + 2 * 25200 (beta), calculated from sequence); Rhodococcus rhodochrous [Lan 2017]
- tetramer (alpha2beta2, 2 * 22800 + 2 * 22700); Comamonas testosteroni [Sari 2007]
- trimer (strain R312); Brevibacterium sp. [Sugiura 1987, Nagasawa 1986]

Molecular weight:
- 100000 Da; Pseudomonas chlororaphis [Duran 1992]
- 100000 Da (gel filtration); Pseudomonas chlororaphis [Sugiura 1987, Nagasawa 1987b]
- 101000 Da (sedimentation equilibrium, low molecular mass enzyme, L-NHase); Rhodococcus rhodochrous [Wieser 1998]
- 102000 Da (gel filtration); Agrobacterium tumefaciens [Kobayashi 1995]
- 110000 Da; Bacillus sp. (in: Bacteria) [Pereira 1998]
- 110000 Da (dynamic light-scattering); Bacillus smithii [Hourai 2005]
- 130000 Da (gel filtration, low molecular mass enzyme, L-NHase); Rhodococcus rhodochrous [Yamada 1996, Wieser 1998]
- 146000 Da (enzyme 2); Aplysina cavernicola [Lipowicz 2013]
- 22700 Da (2 * 22800, alpha + 2 * 22700, beta, SDS-PAGE); Comamonas testosteroni [Stevens 2003]
- 22700 Da (alpha2beta2, 2 * 22800 + 2 * 22700); Comamonas testosteroni [Sari 2007]
- 22800 Da (2 * 22800, alpha + 2 * 22700, beta, SDS-PAGE); Comamonas testosteroni [Stevens 2003]
- 22800 Da (alpha2beta2, 2 * 22800 + 2 * 22700); Comamonas testosteroni [Sari 2007]
- 22953 Da (2 * 27000, alpha-subunit, + 2 * 29000, beta-subunit, alpha2beta2 structure, SDS-PAGE, 2 * 22953, alpha-subunit, + 2 * 23486, beta-subunit, alpha2beta2 structure, sequence calculation); Rhodococcus erythropolis [Choi 2008]
- 22975 Da (alphabeta, 1 * 22975 + 1 * 23493, MALDI-TOF MS); Rhodococcus sp. [Song 2007b]
- 22982 Da (1 * 22982, alpha + 1* 24108, beta, amino acid sequence); Pseudomonas putida [Payne 1997, Wu 1997]
- 22982 Da (2 * 22982, alpha + 2 * 24108, beta, amino acid sequence, gel filtration); Pseudomonas putida [Payne 1997]
- 23000 Da (1 * 23000 + 1 * 26000, SDS-PAGE); Rhodococcus sp. [Hjort 1990]
- 23000 Da (1 * 23000, about, alpha-subunit + 1 x 23000, about, beta-subunit, Co-type NHases are bacterial heterodimers, consisting of nonhomologous alpha- and beta-subunits); Pseudomonas putida [Brodkin 2011]
- 23000 Da (1 * 24000 + 1 * 23000, SDS-PAGE); Rhodococcus equi [Rzeznicka 2010]
- 23000 Da (x * 23000, alpha + x * 23000, beta); Rhodococcus sp. [Murakami 2000]
- 23000 Da (x * 23000, alpha-subunit, + x * 24000, beta-subunit, calculated); Comamonas testosteroni [Petrillo 2005]
- 23486 Da (2 * 27000, alpha-subunit, + 2 * 29000, beta-subunit, alpha2beta2 structure, SDS-PAGE, 2 * 22953, alpha-subunit, + 2 * 23486, beta-subunit, alpha2beta2 structure, sequence calculation); Rhodococcus erythropolis [Choi 2008]
- 23493 Da (alphabeta, 1 * 22975 + 1 * 23493, MALDI-TOF MS); Rhodococcus sp. [Song 2007b]
- 24000 Da (1 * 24000 + 1 * 23000, SDS-PAGE); Rhodococcus equi [Rzeznicka 2010]
- 24000 Da (x * 23000, alpha-subunit, + x * 24000, beta-subunit, calculated); Comamonas testosteroni [Petrillo 2005]
- 24000 Da (x * 24000 + x * 27000, SDS-disc gel electrophoresis); Arthrobacter sp. [Asano 1982, Duran 1992]
- 24108 Da (2 * 22982, alpha + 2 * 24108, beta, amino acid sequence, gel filtration); Pseudomonas putida [Payne 1997]
- 242000 Da (enzyme 1); Aplysina cavernicola [Lipowicz 2013]
- 25000 Da (4 * 25000, SDS-PAGE); Pseudomonas chlororaphis [Sugiura 1987, Nagasawa 1987b]
- 25000 Da (x * 25000 + x * 28000, SDS-PAGE); Corynebacterium pseudodiphtheriticum [Li 1992]
- 25040 Da (1 * 25040 + 1 * 30600, estimated from SDS-PAGE); Rhodococcus rhodochrous [Prasad 2009]
- 25400 Da (2 * 25400, alpha-subunit, + 2 * 26700, beta-subunit, calculated); Bacillus smithii [Hourai 2005]
- 26000 Da (1 * 23000 + 1 * 26000, SDS-PAGE); Rhodococcus sp. [Hjort 1990]
- 26000 Da (2 * 26000, alpha and 2 * 29000, beta, SDS-PAGE); Rhodococcus rhodochrous [Wieser 1998]
- 26000 Da (x * 26000 + x * 27500, SDS-PAGE); Brevibacterium sp. [Moreau 1993]
- 26000 Da (x * 26000 + x * 72000, SDS-PAGE); Aplysina cavernicola [Lipowicz 2013]
- 26000 Da (x * 26000, alpha + x * 32000, beta, SDS-PAGE, strain 7); Rhodococcus sp. [Kaakeh 1991, Duran 1992]
- 26000 Da (x * 26000, alpha, + x * 27500, beta, SDS-PAGE); Brevibacterium sp. [Nagasawa 1986]
- 26000 Da (x * 26000, alpha, + x * 29000, beta, SDS-PAGE); Rhodococcus rhodochrous [Nagasawa 1991]
- 26000 Da (x * 29000, alpha, + x * 26000, beta, SDS-PAGE); Rhodococcus rhodochrous [Nagasawa 1988, Duran 1992]
- 26700 Da (2 * 25400, alpha-subunit, + 2 * 26700, beta-subunit, calculated); Bacillus smithii [Hourai 2005]
- 26900 Da (2 * 26900, SDS-PAGE); Corynebacterium sp. [Tani 1989]
- 27000 Da (2 * 27000, alpha-subunit, + 2 * 29000, beta-subunit, alpha2beta2 structure, SDS-PAGE, 2 * 22953, alpha-subunit, + 2 * 23486, beta-subunit, alpha2beta2 structure, sequence calculation); Rhodococcus erythropolis [Choi 2008]
- 27000 Da (4 * 27000, SDS-PAGE); Agrobacterium tumefaciens [Kobayashi 1995]
- 27000 Da (x * 24000 + x * 27000, SDS-disc gel electrophoresis); Arthrobacter sp. [Asano 1982, Duran 1992]
- 27000 Da (x * 27000, alpha, + x * 27500, beta, SDS-PAGE); Brevibacterium sp. [Duran 1992]
- 27500 Da (x * 26000 + x * 27500, SDS-PAGE); Brevibacterium sp. [Moreau 1993]
- 27500 Da (x * 26000, alpha, + x * 27500, beta, SDS-PAGE); Brevibacterium sp. [Nagasawa 1986]
- 27500 Da (x * 27000, alpha, + x * 27500, beta, SDS-PAGE); Brevibacterium sp. [Duran 1992]
- 27700 Da (2 * 27700); Albifimbria verrucaria [Yamada 1996]
- 278000 Da (gel filtration); Rhodococcus sp. [Kaakeh 1991]
- 278000 Da (strain 7); Rhodococcus sp. [Duran 1992]
- 28000 Da (x * 25000 + x * 28000, SDS-PAGE); Corynebacterium pseudodiphtheriticum [Li 1992]
- 28500 Da (x * 28500, alpha + x * 29000, beta, SDS-PAGE, N774 strain); Rhodococcus sp. [Duran 1992, Endo 1989]
- 29000 Da (2 * 26000, alpha and 2 * 29000, beta, SDS-PAGE); Rhodococcus rhodochrous [Wieser 1998]
- 29000 Da (2 * 27000, alpha-subunit, + 2 * 29000, beta-subunit, alpha2beta2 structure, SDS-PAGE, 2 * 22953, alpha-subunit, + 2 * 23486, beta-subunit, alpha2beta2 structure, sequence calculation); Rhodococcus erythropolis [Choi 2008]
- 29000 Da (x * 26000, alpha, + x * 29000, beta, SDS-PAGE); Rhodococcus rhodochrous [Nagasawa 1991]
- 29000 Da (x * 28500, alpha + x * 29000, beta, SDS-PAGE, N774 strain); Rhodococcus sp. [Duran 1992, Endo 1989]
- 29000 Da (x * 29000, alpha, + x * 26000, beta, SDS-PAGE); Rhodococcus rhodochrous [Nagasawa 1988, Duran 1992]
- 30600 Da (1 * 25040 + 1 * 30600, estimated from SDS-PAGE); Rhodococcus rhodochrous [Prasad 2009]
- 32000 Da (x * 26000, alpha + x * 32000, beta, SDS-PAGE, strain 7); Rhodococcus sp. [Kaakeh 1991, Duran 1992]
- 364000 Da (proposal for holoenzyme subunit composition: alpha2 beta4, based on calibrated gel filtration and absorption spectra); Rhodococcus sp. [Okamoto 2007]
- 420000 Da; Arthrobacter sp. [Duran 1992]
- 420000 Da (gel filtration); Arthrobacter sp. [Asano 1982]
- 504000 Da (gel filtration); Rhodococcus rhodochrous [Lan 2017]
- 505000-530000 Da; Rhodococcus rhodochrous [Duran 1992]
- 505000-530000 Da (sedimentation equilibrium method, gel permeation HPLC); Rhodococcus rhodochrous [Nagasawa 1988, Nagasawa 1991]
- 52000 Da; Rhodococcus sp. [Duran 1992]
- 52000 Da (gel filtration); Rhodococcus sp. [Hjort 1990]
- 520000 Da (high molecular mass enzyme, H-NHase); Rhodococcus rhodochrous [Yamada 1996]
- 54000 Da (chromatography on Sephacryl S-400 and Sepharose CL-6B, alpha-beta form); Pseudomonas putida [Payne 1997]
- 55000 Da (SDS-PAGE); Monosiga brevicollis [Martinez 2017]
- 55746 Da (alpha,beta2, 1 * 55746 + 2 * 63001, 32% amino acid sequence identity of subunits, MALDI-TOF MS and HPLC); Rhodococcus sp. [Okamoto 2007]
- 61400 Da; Corynebacterium sp. [Duran 1992]
- 61400 Da (gel filtration); Corynebacterium sp. [Tani 1989]
- 63001 Da (alpha,beta2, 1 * 55746 + 2 * 63001, 32% amino acid sequence identity of subunits, MALDI-TOF MS and HPLC); Rhodococcus sp. [Okamoto 2007]
- 70000 Da (N774 strain); Rhodococcus sp. [Duran 1992]
- 70000 Da (gel filtration); Rhodococcus sp. [Endo 1989]
- 72000 Da (x * 26000 + x * 72000, SDS-PAGE); Aplysina cavernicola [Lipowicz 2013]
- 77000 Da (gel filtration on Sephadex-G150); Brevibacterium sp. [Nagasawa 1986]
- 80000 Da (gel filtration); Brevibacterium sp. [Moreau 1993]
- 80000 Da (gradient gel electrophoresis); Corynebacterium pseudodiphtheriticum [Li 1992]
- 84000 Da (gel filtration); Comamonas testosteroni [Stevens 2003]
- 85000 Da; Brevibacterium sp. [Sugiura 1987]
- 85000 Da (sedimentation equilibrium method); Brevibacterium sp. [Nagasawa 1986]
- 86000 Da (holoenzyme, native PAGE); Rhodococcus rhodochrous [Prasad 2009]
- 87000 Da (gel filtration, HPLC); Brevibacterium sp. [Nagasawa 1986]
- 90000 Da (gel filtration); Comamonas testosteroni [Sari 2007]
- 90000-94000 Da; Brevibacterium sp. [Nelson 1991]
- 90000-94000 Da (gel filtration); Brevibacterium sp. [Duran 1992]
- 90000-94000 Da (gel filtration on Cellulofine GCL-2000sf); Brevibacterium sp. [Nagasawa 1986]
- 92300 Da (gel filtration); Rhodococcus erythropolis [Choi 2008]
- 94000 Da (gel chromatography on Superdex 200 , (alpha-beta)2 form); Pseudomonas putida [Payne 1997]
- 94000 Da (gel filtration); Rhodococcus rhodochrous [Lan 2017]
- 95000 Da (4 * 95000); Brevibacterium sp. [Kopf 1996]

References:
[Asano 1982] Asano, Y.; Fujishiro, K.; Tani, Y.; Yamada, H. Aliphatic nitrile hydratase from Arthrobacter sp. J-1. Purification and characterization (1982), Agric. Biol. Chem., 46, 1165-1174.
[Hjort 1990] Hjort, C.M.; Godtfredsen, S.E.; Emborg, C. Isolation and characterization of a nitrile hydratase from Rhodococcus sp. (1990), J. Chem. Technol. Biotechnol., 48, 217-226.
[Sugiura 1987] Sugiura, Y.; Kuwahara, J.; Nagasawa, T.; Yamada, H. Nitrile hydratase: The first non-heme iron enzyme with a typical low-spin Fe(III)-active center (1987), J. Am. Chem. Soc., 109, 5848-5850.
[Li 1992] Li, W.Z.; Zhang, Y.Q.; Yang, H.F. Formation and purification of nitrile hydratase from Corynebacterium pseudodiphteritium ZBB-41 (1992), Appl. Biochem. Biotechnol., 36, 171-181.
[Nelson 1991] Nelson, M.J.; Jin, H.; Turner, I.M.; Grove, G.; Scarrow, R.C.; Brennan, B.A.; Que, L. A novel iron-sulfur center in nitrile hydratase from Brevibaterium sp. (1991), J. Am. Chem. Soc., 113, 7072-7073.
[Nagasawa 1986] Nagasawa, T.; Ryuno, K.; Yamada, H. Nitrile hydratase of Brevibacterium R312 -Purification and characterization- (1986), Biochem. Biophys. Res. Commun., 139, 1305-1312.
[Nagasawa 1988] Nagasawa, T.; Takeuchi, K.; Yamada, H. Occurrence of a cobalt-induced and cobalt-containing nitrile hydratase in Rhodococcus rhodochrous J1 (1988), Biochem. Biophys. Res. Commun., 155, 1008-1016.
[Kaakeh 1991] Kaakeh, M.R.; Legras, J.L.; Duran, R.; Chion, Ch.K.N.C.K.; Arnaud, A.; Galzy, P. Purification and properties of the nitrile hydratase of a new strain of Rhodococcus sp. (1991), Zentralbl. Mikrobiol., 146, 89-98.
[Moreau 1993] Moreau, J.L.; Azza, S.; Arnaud, A.; Galzy, P. Purification and characterization of nitrile hydratase of a mutant strain of Brevibacterium sp. (1993), J. Basic Microbiol., 33, 323-329.
[Duran 1992] Duran, R.; Chion, C.K.N.C.K.; Bigey, F.; Arnaud, A.; Galzy, P. The N-terminal amino acid sequences of Brevibacterium sp. R312 nitrile hydratase (1992), J. Basic Microbiol., 32, 13-19.
[Tani 1989] Tani, Y.; Kurihara, M.; Nishise, H. Characterization of nitrile hydratase and amidase, which are responsible for the conversion of dinitriles to mononitriles from Corynebacterium sp. (1989), Agric. Biol. Chem., 53, 3151-3158.
[Nagasawa 1991] Nagasawa, T.; Takeuchi, K.; Yamada, H. Characterization of a new cobalt-containing nitrile hydratase purified from urea-induced cells of Rhodococcus rhodochrous J1 (1991), Eur. J. Biochem., 196, 581-589.
[Nagasawa 1987b] Nagasawa, T.; Nanba, H.; Ryuno, K.; Takeuchi, K.; Yamada, H. Nitrile hydratase of Pseudomonas chlororaphis B23. Purification and characterization (1987), Eur. J. Biochem., 162, 691-698.
[Endo 1989] Endo, T.; Watanabe, I. Nitrile hydratase of Rhodococcus sp. N-774. Purification and amino acid sequences (1989), FEBS Lett., 243, 61-64.
[Murakami 2000] Murakami, T.; Nojiri, M.; Nakayama, H.; Odaka, M.; Yohda, M.; Dohmae, N.; Takio, K.; Nagamune, T.; Endo, I. Post-translational modification is essential for catalytic activity of nitrile hydratase (2000), Protein Sci., 9, 1024-1030.
[Stevens 2003] Stevens, J.M.; Rao Saroja, N.; Jaouen, M.; Belghazi, M.; Schmitter, J-M.; Mansuy, D.; Artaud, I.; Sari, M-A. Chaperone-assisted expression, purification, and characterization of recombinant nitrile hydratase NI1 from Comamonas testosteroni (2003), Protein Expr. Purif., 29, 70-76.
[Yamada 1996] Yamada, H.; Kobayashi, M. Nitrile hydratase and its application to industrial production of acrylamide (1996), Biosci. Biotechnol. Biochem., 60, 1391-1400.
[Kopf 1996] Kopf, M-A.; Bonnet, D.; Artaud, I.; Pétré, D.; Mansuy, D. Key role of alkanoic acids on the spectral properties, activity, and active-site stability of iron-containing nitrile hydratase from Brevibacterium R312 (1996), Eur. J. Biochem., 240, 239-244.
[Wieser 1998] Wieser, M.; Takeuchi, K.; Wada, Y.; Yamada, H.; Nagasawa, T. Low-molecular-mass nitrile hydratase from Rhodococcus rhodochrous J1: purification, substrate specificity and comparison with the analogous high-molecular-mass enzyme (1998), FEMS Microbiol. Lett., 169, 17-22.
[Nakasako 1999] Nakasako, M.; Odaka, M.; Yohda, M.; Dohmae, N.; Takio, K.; Kamiya, N.; Endo, I. Tertiary and quaternary structures of photoreactive Fe-type nitrile hydratase from Rhodococcus sp. N-771: roles of hydration water molecules in stabilizing the structures and the structural origin of the substrate specificity of the enzyme (1999), Biochemistry, 38, 9887-9898.
[Payne 1997] Payne, M.S.; Wu, S.; Fallon, R.D.; Tudor, G.; Stieglitz, B.; Turner, I.M., Jr.; Nelson, M.J. A stereoselective cobalt-containing nitrile hydratase (1997), Biochemistry, 36, 5447-5454.
[Wu 1997] Wu, S.; Fallon, R.D.; Payne, M.S. Over-production of stereoselective nitrile hydratase from Pseudomonas putida 5B in Escherichia coli: activity requires a novel downstream protein (1997), Appl. Microbiol. Biotechnol., 48, 704-708.
[Pereira 1998] Pereira, R.A.; Graham, D.; Rainey, F.A.; Cowan, D.A. A novel thermostable nitrile hydratase (1998), Extremophiles, 2, 347-357.
[Kobayashi 1998] Kobayashi, M.; Shimizu, S. Metalloenzyme nitrile hydratase: structure, regulation, and application to biotechnology (1998), Nat. Biotechnol., 16, 733-736.
[Miyanaga 2004] Miyanaga, A.; Fushinobu, S.; Ito, K.; Shoun, H.; Wakagi, T. Mutational and structural analysis of cobalt-containing nitrile hydratase on substrate and metal binding (2004), Eur. J. Biochem., 271, 429-438.
[Hourai 2005] Hourai, S.; Ishii, T.; Miki, M.; Takashima, Y.; Mitsuda, S.; Yanagi, K. Cloning, purification, crystallization and preliminary X-ray diffraction analysis of nitrile hydratase from the themophilic Bacillus smithii SC-J05-1 (2005), Acta Crystallogr. Sect. F, 61, 974-977.
[Petrillo 2005] Petrillo, K.L.; Wu, S.; Hann, E.C.; Cooling, F.B.; Ben-Bassat, A.; Gavagan, J.E.; DiCosimo, R.; Payne, M.S. Over-expression in Escherichia coli of a thermally stable and regio-selective nitrile hydratase from Comamonas testosteroni 5-MGAM-4D (2005), Appl. Microbiol. Biotechnol., 67, 664-670.
[Kohyama 2006] Kohyama, E.; Yoshimura, A.; Aoshima, D.; Yoshida, T.; Kawamoto, H.; Nagasawa, T. Convenient treatment of acetonitrile-containing wastes using the tandem combination of nitrile hydratase and amidase-producing microorganisms (2006), Appl. Microbiol. Biotechnol., 72, 600-606.
[Song 2007a] Song, L.; Wang, M.; Shi, J.; Xue, Z.; Wang, M.X.; Qian, S. High resolution X-ray molecular structure of the nitrile hydratase from Rhodococcus erythropolis AJ270 reveals posttranslational oxidation of two cysteines into sulfinic acids and a novel biocatalytic nitrile hydration mechanism (2007), Biochem. Biophys. Res. Commun., 362, 319-324.
[Takarada 2006] Takarada, H.; Kawano, Y.; Hashimoto, K.; Nakayama, H.; Ueda, S.; Yohda, M.; Kamiya, N.; Dohmae, N.; Maeda, M.; Odaka, M. Mutational study on alphaGln90 of Fe-type nitrile hydratase from Rhodococcus sp. N771 (2006), Biosci. Biotechnol. Biochem., 70, 881-889.
[Song 2007b] Song, L.; Wang, M.; Yang, X.; Qian, S. Purification and characterization of the enantioselective nitrile hydratase from Rhodococcus sp. AJ270 (2007), Biotechnol. J., 2, 717-724.
[Sari 2007] Sari, M.A.; Jaouen, M.; Saroja, N.R.; Artaud, I. Influence of cobalt substitution on the activity of iron-type nitrile hydratase: are cobalt type nitrile hydratases regulated by carbon monoxide? (2007), J. Inorg. Biochem., 101, 614-622.
[Yu 2006] Yu, H.; Shi, Y.; Luo, H.; Tian, Z.; Zhu, Y.; Shen, Z. An over expression and high efficient mutation system of a cobalt-containing nitrile hydratase (2006), J. Mol. Catal. B, 43, 80-85.
[Okamoto 2007] Okamoto, S.; Eltis, L.D. Purification and characterization of a novel nitrile hydratase from Rhodococcus sp. RHA1 (2007), Mol. Microbiol., 65, 828-838.
[Choi 2008] Choi, Y.H.; Uhm, K.; Kim, H. Biochemical characterization of Rhodococcus erythropolis N'4 nitrile hydratase acting on 4-chloro-3-hydroxybutyronitrile (2008), J. Mol. Catal. B, 55, 157-163.
[Liu 2008] Liu, J.; Yu, H.; Shen, Z. Insights into thermal stability of thermophilic nitrile hydratases by molecular dynamics simulation (2008), J. Mol. Graph. Model., 27, 529-535.
[Foerstner 2008] Foerstner, K.U.; Doerks, T.; Muller, J.; Raes, J.; Bork, P. A nitrile hydratase in the eukaryote Monosiga brevicollis (2008), PLoS ONE, 3, e3976.
[Rzeznicka 2010] Rzeznicka, K.; Schaetzle, S.; Boettcher, D.; Klein, J.; Bornscheuer, U.T. Cloning and functional expression of a nitrile hydratase (NHase) from Rhodococcus equi TG328-2 in Escherichia coli, its purification and biochemical characterisation (2010), Appl. Microbiol. Biotechnol., 85, 1417-1425.
[Prasad 2009] Prasad, S.; Raj, J.; Bhalla, T. Purification of a hyperactive nitrile hydratase from resting cells of Rhodococcus rhodochrous PA-34 (2009), Indian J. Microbiol., 49, 237-242.
[Yamanaka 2010] Yamanaka, Y.; Hashimoto, K.; Ohtaki, A.; Noguchi, K.; Yohda, M.; Odaka, M. Kinetic and structural studies on roles of the serine ligand and a strictly conserved tyrosine residue in nitrile hydratase (2010), J. Biol. Inorg. Chem., 15, 655-665.
[Zhou 2010] Zhou, Z.; Hashimoto, Y.; Cui, T.; Washizawa, Y.; Mino, H.; Kobayashi, M. Unique biogenesis of high-molecular mass multimeric metalloenzyme nitrile hydratase: intermediates and a proposed mechanism for self-subunit swapping maturation (2010), Biochemistry, 49, 9638-9648.
[Brodkin 2011] Brodkin, H.R.; Novak, W.R.; Milne, A.C.; DAquino, J.A.; Karabacak, N.M.; Goldberg, I.G.; Agar, J.N.; Payne, M.S.; Petsko, G.A.; Ondrechen, M.J.; Ringe, D. Evidence of the participation of remote residues in the catalytic activity of Co-type nitrile hydratase from Pseudomonas putida (2011), Biochemistry, 50, 4923-4935.
[Kobayashi 1995] Kobayashi, M.; Suzuki, T.; Fujita, T.; Masuda, M.; Shimizu, S. Occurrence of enzymes involved in biosynthesis of indole-3-acetic acid from indole-3-acetonitrile in plant-associated bacteria, Agrobacterium and Rhizobium (1995), Proc. Natl. Acad. Sci. USA, 92, 714-718.
[Duca 2014] Duca, D.; Rose, D.R.; Glick, B.R. Characterization of a nitrilase and a nitrile hydratase from Pseudomonas sp. UW4 that converts indole-3-acetonitrile to produce indole-3-acetic acid (2014), Appl. Environ. Microbiol., 80, 4640-4649.
[Miyanaga 2001] Miyanaga, A.; Fushinobu,S.; Ito, K.; Wakagi, T. Crystal structure of cobalt-containing nitrile hydratase (2001), Biochem. Biophys. Res. Commun., 288, 1169-1174.
[Nelp 2014] Nelp, M.T.; Astashkin, A.V.; Breci, L.A.; McCarty, R.M.; Bandarian, V. The alpha subunit of nitrile hydratase is sufficient for catalytic activity and post-translational modification (2014), Biochemistry, 53, 3990-3994.
[Chen 2012] Chen, J.; Yu, H.; Liu, C.; Liu, J.; Shen, Z. Improving stability of nitrile hydratase by bridging the salt-bridges in specific thermal-sensitive regions (2012), J. Biotechnol., 164, 354-362.
[Lipowicz 2013] Lipowicz, B.; Hanekop, N.; Schmitt, L.; Proksch, P. An aeroplysinin-1 specific nitrile hydratase isolated from the marine sponge Aplysina cavernicola (2013), Mar. Drugs, 11, 3046-3067.
[Martinez 2017] Martinez, S.; Yang, X.; Bennett, B.; Holz, R.C. A cobalt-containing eukaryotic nitrile hydratase (2017), Biochim. Biophys. Acta, 1865, 107-112 .
[Cheng 2018a] Cheng, Z.; Peplowski, L.; Cui, W.; Xia, Y.; Liu, Z.; Zhang, J.; Kobayashi, M.; Zhou, Z. Identification of key residues modulating the stereoselectivity of nitrile hydratase toward rac-mandelonitrile by semi-rational engineering (2018), Biotechnol. Bioeng., 115, 524-535 .
[Guo 2015] Guo, F.; Wu, J.; Yang, L.; Xu, G. Overexpression of a nitrile hydratase from Klebsiella oxytoca KCTC 1686 in Escherichia coli and its biochemical characterization (2015), Biotechnol. Bioprocess Eng., 20, 995-1004 .
[Xia 2018] Xia, Y.; Cui, W.; Cheng, Z.; Peplowski, L.; Liu, Z.; Kobayashi, M.; Zhou, Z. Improving the thermostability and catalytic efficiency of the subunit-fused nitrile hydratase by semi-rational engineering (2018), ChemCatChem, 10, 1370-1375 .
[Cheng 2018b] Cheng, Z.; Cui, W.; Xia, Y.; Peplowski, L.; Kobayashi, M.; Zhou, Z. Modulation of nitrile hydratase regioselectivity towards dinitriles by tailoring the substrate binding pocket residues (2018), ChemCatChem, 10, 449-458 .
[Martinez 2015] Martinez, S.; Wu, R.; Krzywda, K.; Opalka, V.; Chan, H.; Liu, D.; Holz, R.C. Analyzing the catalytic role of active site residues in the Fe-type nitrile hydratase from Comamonas testosteroni Ni1 (2015), J. Biol. Inorg. Chem., 20, 885-894 .
[Lan 2017] Lan, Y.; Zhang, X.; Liu, Z.; Zhou, L.; Shen, R.; Zhong, X.; Cui, W.; Zhou, Z. Overexpression and characterization of two types of nitrile hydratases from Rhodococcus rhodochrous J1 (2017), PLoS ONE, 12, e0179833 .
[Cheng 2021] Cheng, Z.; Jiang, S.; Zhou, Z. Substrate access tunnel engineering for improving the catalytic activity of a thermophilic nitrile hydratase toward pyridine and pyrazine nitriles (2021), Biochem. Biophys. Res. Commun., 575, 8-13.
[Ma 2022] Ma, D.; Cheng, Z.; Peplowski, L.; Han, L.; Xia, Y.; Hou, X.; Guo, J.; Yin, D.; Rao, Y.; Zhou, Z. Insight into the broadened substrate scope of nitrile hydratase by static and dynamic structure analysis (2022), Chem. Sci., 13, 8417-8428.